alpha-Linolenic acid metabolism; rn01100 Metabolic pathways in Acinetobacter baumannii ATCC 19606 = CIP 70.34 = JCM 6841
Subsystem of Curated model of A. baumannii ATCC 19606 (BioModels MODEL2406250008), a genome-scale metabolic model of Acinetobacter baumannii ATCC 19606 = CIP 70.34 = JCM 6841. It holds 1 reaction and 1 gene.

- H2O + Phosphatidylcholine <-> 1-Acyl-sn-glycero-3-phosphocholine + (9Z,12Z,15Z)-Octadecatrienoic acid in the cytoplasm. Phosphatidylcholine + H2O REVERSIBLE_RXN_SIGN 1-Acyl-sn-glycero-3-phosphocholine + (9Z,12Z,15Z)-Octadecatrienoic acid Phosphatidylcholine + H2O (EC 3.1.1.4), encoded by PROKKA_02383.